MNXR155488: Diacylglycerol acylhydrolase (20:5(5Z,8Z,11Z,14Z,17Z)/18:3(9Z,12Z,15Z))

Reaction: 1,2-Diacyl-sn-glycerol(20:5(5Z,8Z,11Z,14Z,17Z)/18:3(9Z,12Z,15Z)) + H2O = 1-acylglycerol (20:5(5Z,8Z,11Z,14Z,17Z)) + (9Z,12Z,15Z)-octadecatrienoate
Not balanced or not checked.

The same reaction in each source database:
- BiGG DAGAH_EPA_ALNA_c (Diacylglycerol acylhydrolase (20:5(5Z,8Z,11Z,14Z,17Z)/18:3(9Z,12Z,15Z))): H+ + Alpha-Linolenic acid, C18:3, n-3 + 1-acylglycerol (20:5(5Z,8Z,11Z,14Z,17Z)) = H2O H2O + 1,2-Diacyl-sn-glycerol(20:5(5Z,8Z,11Z,14Z,17Z)/18:3(9Z,12Z,15Z))
